Caption: Pathophysiology of AD, dysregulation of BDNF/TrkB signalling pathway and the effects of stem cell therapy on BDNF/TrkB signalling pathway in AD. Image(s) adapted from Servier Medical Art (https://smart.servier.com/), licensed under CC BY 4.0 (https://creativecommons.org/licenses/by/4.0/)
Paper: Modulation of BDNF/TrkB Signalling Pathway in Alzheimer’s Disease: Mechanistic Insights and the Role of Stem Cell Therapy. Zairin Zulaikha Harun, et al. Biomedicines. 2025 Dec;13(12). PMC12730497, F2
Pathway figure: Pathophysiology of AD, dysregulation of BDNF/TrkB signalling pathway and the effects of stem cell therapy on BDNF/TrkB signalling pathway in AD
